Defective SLC35D1 causes SCHBCKD

Organism: Homo sapiens
Source: Reactome R-HSA-5579020

The UDP-glucuronic acid/UDP-N-acetylgalactosamine transporter (SLC35D1) is an ER membrane-spanning protein that transports nucleotide-sugars from the cytosol into the ER lumen. SLC35D1 transports UDP-GlcUA and UDP-GalNAc, which are substrates for the synthesis of chondroitin sulfate disaccharide repeats, suggesting a role in chondroitin sulfate biosynthesis. Mutations in SLC35D1 can cause Schneckenbecken dysplasia (SCHBCKD; MIM:269250), a rare, autosomal recessive, lethal short-limbed skeletal dysplasia affecting cartilage and skeletal development (Liu et al. 2010, Liu & Hirschberg 2013).
PMID: 22527830, 20144721

Part of: Metabolic disorders of biological oxidation enzymes

Steps:

Reaction 1: Defective SLC35D1 does not transport UDP-GlcA, UDPGlcNAc
Failed reaction: it does not take place, and no products form. Normal inputs: UDP-GlcA + UDP-GlcNAc
Compartment: cytosol
Defective catalyst: SLC35D1 mutants [endoplasmic reticulum membrane], lacking its normal UDP-glucuronate transmembrane transporter activity
The UDP-glucuronic acid/UDP-N-acetylgalactosamine transporter (SLC35D1) transports both UDP-glucuronic acid (UDP-GlcA) and UDP-N-acetylgalactosamine (UDP-GalNAc) from the cytosol into the ER lumen across the ER membrane. Defects in SLC35D1 can cause Schneckenbecken dysplasia (SCHBCKD; MIM:269250), a rare, autosomal recessive, lethal short-limbed skeletal dysplasia. Mutations that can cause SCHBCKD include K42Sfs*10, W311*, R107* and T65P (Hiraoka et al. 2007, Furuichi et al. 2009).
Where:
  UDP-GlcA = UDP-alpha-D-glucuronate(3-)
  UDP-GlcNAc = UDP-N-acetyl-alpha-D-glucosamine(2-)
  SLC35D1 mutants = any of SLC35D1 K42Sfs*10, SLC35D1 R107*, SLC35D1 T65P, SLC35D1 W311*
  SLC35D1 K42Sfs*10: with Replacement of residues 42 to 50 by SCWPPAFTA
PMID: 19508970, 17952091

Genes (1): SLC35D1